SCO2 (SGD:S000000228)
GO-CAM causal activity model. Organism: Saccharomyces cerevisiae S288C.

Annotated activities:
- SCO2 has copper ion binding [direct assay: PMID 25959673]
- SCO2 acts in cellular response to oxidative stress [genetic interaction: PMID 30593977]
- SCO2 acts in cell redox homeostasis [genetic interaction: PMID 30593977]
Other statements:
- SCO2 (located in mitochondrial membrane) [direct assay: PMID 8702795]
- SCO2 (located in mitochondrion) [high throughput direct assay: PMID 24769239]